Ortholog: calcium-sensing receptor
KEGG ortholog K04612
Symbol: CASR

## Pathways
- NOD-like receptor signaling pathway (map04621)
- Parathyroid hormone synthesis, secretion and action (map04928)

## Diseases
- Bartter syndrome (H00239)
- Calcium sensing receptor (CASR) related disease (H00245)
- Primary hyperparathyroidism (H00246)
- Idiopathic generalized epilepsies (H00808)
- Parathyroid carcinoma (H01558)
- Familial hypocalciuric hypercalcemia (H02026)
- Neonatal hyperparathyroidism (H02030)

## Functional classification
- KEGG Orthology (KO) > Brite Hierarchies > Protein families: signaling and cellular processes > G protein-coupled receptors
- G protein-coupled receptors > Metabotropic glutamate receptor family > Calcium-sensing

## Genes in model organisms
- Homo sapiens (human): CASR
- Mus musculus (house mouse): Casr
- Rattus norvegicus (rat): Casr
- Danio rerio (zebrafish): casr

## Cross-references
- TC: 9.A.14.7.2

## References
- Garrett JE et al. Molecular cloning and functional expression of human parathyroid calcium receptor cDNAs. J Biol Chem 270:12919-25 (1995) PMID:7759551
